trans-2-Methyl-5-isopropylhexa-2,5-dienoyl-CoA
KEGG compound C11945

## Properties
* Formula: C31H50N7O17P3S
* Exact mass: 917.2197
* Mol weight: 917.75

## Reactions
* trans-2-Methyl-5-isopropylhexa-2,5-dienoic acid + ATP + CoA <=> trans-2-Methyl-5-isopropylhexa-2,5-dienoyl-CoA + AMP + Diphosphate (R06410, EC 6.2.1.-)
* trans-2-Methyl-5-isopropylhexa-2,5-dienoyl-CoA + H2O <=> 3-Hydroxy-2,6-dimethyl-5-methylene-heptanoyl-CoA (R06412, EC 4.2.1.17)

## Pathways
* Pinene, camphor and geraniol degradation (map00907)

## Classification
* Lipids > FA  Fatty acyls > FA07 Fatty esters > FA0705 Fatty acyl CoAs

## Cross-references
* PubChem: 14106
* ChEBI: 29742
* LIPIDMAPS: LMFA07050297
* NIKKAJI: J2.777.890I
